Reactions with no subsystem in Graphocephala coccinea (part 2 of 4)
Subsystem of Ankrah2018 - The cost of metabolic interactions in symbioses between insects and bacteria with reduced genomes sharpshooter symbiosis (BioModels MODEL1806250004), a genome-scale metabolic model of Graphocephala coccinea. It holds 673 reactions.

151. enoyl-[acyl-carrier-protein] reductase (NADH) (n-C14:0)
   H+ + NADH + trans-Tetradec-2-enoyl-[acyl-carrier protein] => NAD+ + Myristoyl-ACP (n-C14:0ACP)  (baumannia)

152. 3-oxoacyl-[acyl-carrier-protein] synthase (n-C16:0)
   H+ + Malonyl-[acyl-carrier protein] + Myristoyl-ACP (n-C14:0ACP) => CO2 + acyl carrier protein + 3-Oxohexadecanoyl-[acyl-carrier protein]  (baumannia)

153. 3-oxoacyl-[acyl-carrier-protein] reductase (n-C16:0)
   H+ + NADPH + 3-Oxohexadecanoyl-[acyl-carrier protein] <=> NADP+ + R-3-hydroxypalmitoyl-[acyl-carrier protein]  (baumannia)

154. 3-hydroxyacyl-[acyl-carrier-protein] dehydratase (n-C16:0)
   R-3-hydroxypalmitoyl-[acyl-carrier protein] => H2O + trans-Hexadec-2-enoyl-[acyl-carrier protein]  (baumannia)

155. enoyl-[acyl-carrier-protein] reductase (NADH) (n-C16:0)
   H+ + NADH + trans-Hexadec-2-enoyl-[acyl-carrier protein] => NAD+ + Palmitoyl-ACP (n-C16:0ACP)  (baumannia)

156. 3-oxoacyl-[acyl-carrier-protein] synthase (n-C18:0)
   H+ + Malonyl-[acyl-carrier protein] + Palmitoyl-ACP (n-C16:0ACP) => CO2 + acyl carrier protein + 3-Oxooctadecanoyl-[acyl-carrier protein]  (baumannia)

157. 3-oxoacyl-[acyl-carrier-protein] reductase (n-C18:0)
   H+ + NADPH + 3-Oxooctadecanoyl-[acyl-carrier protein] <=> NADP+ + (R)-3-Hydroxyoctadecanoyl-[acyl-carrier protein]  (baumannia)

158. 3-hydroxyacyl-[acyl-carrier-protein] dehydratase (n-C18:0)
   (R)-3-Hydroxyoctadecanoyl-[acyl-carrier protein] => H2O + trans-octadec-2-enoyl-[acyl-carrier protein]  (baumannia)

159. enoyl-[acyl-carrier-protein] reductase (NADH) (n-C18:0)
   H+ + NADH + trans-octadec-2-enoyl-[acyl-carrier protein] => NAD+ + Octadecanoyl-ACP (n-C18:0ACP)  (baumannia)

160. glycerol-3-phosphate acyltransferase (C18:0)
   Octadecanoyl-ACP (n-C18:0ACP) + Glycerol 3-phosphate => acyl carrier protein + 1-octadecanoyl-sn-glycerol 3-phosphate  (baumannia)

161. 1-octadecanoyl-sn-glycerol 3-phosphate O-acyltransferase (n-C18:0)
   Octadecanoyl-ACP (n-C18:0ACP) + 1-octadecanoyl-sn-glycerol 3-phosphate => acyl carrier protein + 1,2-dioctadecanoyl-sn-glycerol 3-phosphate  (baumannia)

162. Acetyl-CoA ACP transacylase
   Acetyl-CoA + acyl carrier protein <=> CoA + Acetyl-ACP  (baumannia)

163. beta-ketoacyl-ACP synthase
   H+ + Malonyl-[acyl-carrier protein] + Acetyl-ACP => CO2 + acyl carrier protein + Acetoacetyl-ACP  (baumannia)

164. CDP-diacylglycerol synthetase (n-C18:0)
   H+ + CTP + 1,2-dioctadecanoyl-sn-glycerol 3-phosphate => Diphosphate + CDP-1,2-dioctadecanoylglycerol  (baumannia)

165. Phosphatidylglycerol synthase (n-C18:0)
   Glycerol 3-phosphate + CDP-1,2-dioctadecanoylglycerol => H+ + CMP + Phosphatidylglycerophosphate (dioctadecanoyl, n-C18:0)  (baumannia)

166. phosphatidylglycerol phosphate phosphatase (n-C18:0)
   H2O + Phosphatidylglycerophosphate (dioctadecanoyl, n-C18:0) => Phosphate + Phosphatidylglycerol (dioctadecanoyl, n-C18:0)  (baumannia)

167. cardiolipin synthase (periplasmic, n-C18:0)
   2 Phosphatidylglycerol (dioctadecanoyl, n-C18:0) => Glycerol + Cardiolipin (tetraoctadecanoyl, n-C18:0)  (baumannia)

168. Sink to allow Glycerol to leave system
   Glycerol =>  (baumannia)

169. Phosphatidylserine syntase (n-C18:0)
   L-Serine + CDP-1,2-dioctadecanoylglycerol => H+ + CMP + phosphatidylserine (dioctadecanoyl, n-C18:0)  (baumannia)

170. Phosphatidylserine decarboxylase (n-C18:0)
   H+ + phosphatidylserine (dioctadecanoyl, n-C18:0) => CO2 + phosphatidylethanolamine (dioctadecanoyl, n-C18:0)  (baumannia)

171. enoyl-[acyl-carrier-protein] reductase (NADPH) (n-C18:0)
   H+ + NADPH + trans-octadec-2-enoyl-[acyl-carrier protein] => NADP+ + Octadecanoyl-ACP (n-C18:0ACP)  (baumannia)

172. glycerol-3-phosphate acyltransferase (C16:0)
   Palmitoyl-ACP (n-C16:0ACP) + Glycerol 3-phosphate => acyl carrier protein + 1-hexadecanoyl-sn-glycerol 3-phosphate  (baumannia)

173. 1-hexadecanoyl-sn-glycerol 3-phosphate O-acyltransferase (n-C16:0)
   Palmitoyl-ACP (n-C16:0ACP) + 1-hexadecanoyl-sn-glycerol 3-phosphate => acyl carrier protein + 1,2-dihexadecanoyl-sn-glycerol 3-phosphate  (baumannia)

174. CDP-diacylglycerol synthetase (n-C16:0)
   H+ + CTP + 1,2-dihexadecanoyl-sn-glycerol 3-phosphate => Diphosphate + CDP-1,2-dihexadecanoylglycerol  (baumannia)

175. Phosphatidylglycerol synthase (n-C16:0)
   Glycerol 3-phosphate + CDP-1,2-dihexadecanoylglycerol => H+ + CMP + Phosphatidylglycerophosphate (dihexadecanoyl, n-C16:0)  (baumannia)

176. phosphatidylglycerol phosphate phosphatase (n-C16:0)
   H2O + Phosphatidylglycerophosphate (dihexadecanoyl, n-C16:0) => Phosphate + Phosphatidylglycerol (dihexadecanoyl, n-C16:0)  (baumannia)

177. cardiolipin synthase (periplasmic, n-C16:0)
   2 Phosphatidylglycerol (dihexadecanoyl, n-C16:0) => Glycerol + Cardiolipin (tetrahexadecanoyl, n-C16:0)  (baumannia)

178. Phosphatidylserine syntase (n-C16:0)
   L-Serine + CDP-1,2-dihexadecanoylglycerol => H+ + CMP + phosphatidylserine (dihexadecanoyl, n-C16:0)  (baumannia)

179. Phosphatidylserine decarboxylase (n-C16:0)
   H+ + phosphatidylserine (dihexadecanoyl, n-C16:0) => CO2 + phosphatidylethanolamine (dihexadecanoyl, n-C16:0)  (baumannia)

180. enoyl-[acyl-carrier-protein] reductase (NADPH) (n-C16:0)
   H+ + NADPH + trans-Hexadec-2-enoyl-[acyl-carrier protein] => NADP+ + Palmitoyl-ACP (n-C16:0ACP)  (baumannia)

181. glycerol-3-phosphate acyltransferase (C14:0)
   Myristoyl-ACP (n-C14:0ACP) + Glycerol 3-phosphate => acyl carrier protein + 1-tetradecanoyl-sn-glycerol 3-phosphate  (baumannia)

182. 1-tetradecanoyl-sn-glycerol 3-phosphate O-acyltransferase (n-C14:0)
   Myristoyl-ACP (n-C14:0ACP) + 1-tetradecanoyl-sn-glycerol 3-phosphate => acyl carrier protein + 1,2-ditetradecanoyl-sn-glycerol 3-phosphate  (baumannia)

183. CDP-diacylglycerol synthetase (n-C14:0)
   H+ + CTP + 1,2-ditetradecanoyl-sn-glycerol 3-phosphate => Diphosphate + CDP-1,2-ditetradecanoylglycerol  (baumannia)

184. Phosphatidylglycerol synthase (n-C14:0)
   Glycerol 3-phosphate + CDP-1,2-ditetradecanoylglycerol => H+ + CMP + Phosphatidylglycerophosphate (ditetradecanoyl, n-C14:0)  (baumannia)

185. phosphatidylglycerol phosphate phosphatase (n-C14:0)
   H2O + Phosphatidylglycerophosphate (ditetradecanoyl, n-C14:0) => Phosphate + Phosphatidylglycerol (ditetradecanoyl, n-C14:0)  (baumannia)

186. cardiolipin synthase (periplasmic, n-C14:0)
   2 Phosphatidylglycerol (ditetradecanoyl, n-C14:0) => Glycerol + Cardiolipin (tetratetradecanoyl, n-C14:0)  (baumannia)

187. Phosphatidylserine syntase (n-C14:0)
   L-Serine + CDP-1,2-ditetradecanoylglycerol => H+ + CMP + phosphatidylserine (ditetradecanoyl, n-C14:0)  (baumannia)

188. Phosphatidylserine decarboxylase (n-C14:0)
   H+ + phosphatidylserine (ditetradecanoyl, n-C14:0) => CO2 + phosphatidylethanolamine (ditetradecanoyl, n-C14:0)  (baumannia)

189. enoyl-[acyl-carrier-protein] reductase (NADPH) (n-C14:0)
   H+ + NADPH + trans-Tetradec-2-enoyl-[acyl-carrier protein] => NADP+ + Myristoyl-ACP (n-C14:0ACP)  (baumannia)

190. glycerol-3-phosphate acyltransferase (C12:0)
   Dodecanoyl-ACP (n-C12:0ACP) + Glycerol 3-phosphate => acyl carrier protein + 1-dodecanoyl-sn-glycerol 3-phosphate  (baumannia)

191. 1-tetradecanoyl-sn-glycerol 3-phosphate O-acyltransferase (n-C12:0)
   Dodecanoyl-ACP (n-C12:0ACP) + 1-dodecanoyl-sn-glycerol 3-phosphate => acyl carrier protein + 1,2-didodecanoyl-sn-glycerol 3-phosphate  (baumannia)

192. CDP-diacylglycerol synthetase (n-C12:0)
   H+ + CTP + 1,2-didodecanoyl-sn-glycerol 3-phosphate => Diphosphate + CDP-1,2-didodecanoylglycerol  (baumannia)

193. Phosphatidylglycerol synthase (n-C12:0)
   Glycerol 3-phosphate + CDP-1,2-didodecanoylglycerol => H+ + CMP + Phosphatidylglycerophosphate (didodecanoyl, n-C12:0)  (baumannia)

194. phosphatidylglycerol phosphate phosphatase (n-C12:0)
   H2O + Phosphatidylglycerophosphate (didodecanoyl, n-C12:0) => Phosphate + Phosphatidylglycerol (didodecanoyl, n-C12:0)  (baumannia)

195. cardiolipin synthase (periplasmic, n-C12:0)
   2 Phosphatidylglycerol (didodecanoyl, n-C12:0) => Cardiolipin (tetradodecanoyl, n-C12:0) + Glycerol  (baumannia)

196. Phosphatidylserine syntase (n-C12:0)
   L-Serine + CDP-1,2-didodecanoylglycerol => H+ + CMP + phosphatidylserine (didodecanoyl, n-C12:0)  (baumannia)

197. Phosphatidylserine decarboxylase (n-C12:0)
   H+ + phosphatidylserine (didodecanoyl, n-C12:0) => CO2 + phosphatidylethanolamine (didodecanoyl, n-C12:0)  (baumannia)

198. enoyl-[acyl-carrier-protein] reductase (NADPH) (n-C12:0)
   H+ + NADPH + trans-Dodec-2-enoyl-[acyl-carrier protein] => NADP+ + Dodecanoyl-ACP (n-C12:0ACP)  (baumannia)

199. enoyl-[acyl-carrier-protein] reductase (NADPH) (n-C10:0)
   H+ + NADPH + trans-Dec-2-enoyl-[acyl-carrier protein] => NADP+ + Decanoyl-ACP (n-C10:0ACP)  (baumannia)

200. trans-2-decenoyl-ACP isomerase
   trans-Dec-2-enoyl-[acyl-carrier protein] <=> cis-dec-3-enoyl-[acyl-carrier protein] (n-C10:1)  (baumannia)

201. 3-oxoacyl-[acyl-carrier-protein] synthase (n-C12:1)
   H+ + Malonyl-[acyl-carrier protein] + cis-dec-3-enoyl-[acyl-carrier protein] (n-C10:1) => CO2 + acyl carrier protein + 3-oxo-cis-dodec-5-enoyl-[acyl-carrier protein]  (baumannia)

202. 3-oxoacyl-[acyl-carrier-protein] reductase (n-C12:1)
   H+ + NADPH + 3-oxo-cis-dodec-5-enoyl-[acyl-carrier protein] => NADP+ + (R)-3-hydroxy-cis-dodec-5-enoyl-[acyl-carrier protein]  (baumannia)

203. 3-hydroxyacyl-[acyl-carrier-protein] dehydratase (n-C12:1)
   (R)-3-hydroxy-cis-dodec-5-enoyl-[acyl-carrier protein] => H2O + trans-3-cis-5-dodecenoyl-[acyl-carrier protein]  (baumannia)

204. enoyl-[acyl-carrier-protein] reductase (NADH) (n-C12:1)
   H+ + NADH + trans-3-cis-5-dodecenoyl-[acyl-carrier protein] => NAD+ + cis-dodec-5-enoyl-[acyl-carrier protein] (n-C12:1)  (baumannia)

205. 3-oxoacyl-[acyl-carrier-protein] synthase (n-C14:1)
   H+ + Malonyl-[acyl-carrier protein] + cis-dodec-5-enoyl-[acyl-carrier protein] (n-C12:1) => CO2 + acyl carrier protein + 3-oxo-cis-myristol-7-eoyl-[acyl-carrier protein]  (baumannia)

206. 3-oxoacyl-[acyl-carrier-protein] reductase (n-C14:1)
   H+ + NADPH + 3-oxo-cis-myristol-7-eoyl-[acyl-carrier protein] => NADP+ + (R)-3-hydroxy-cis-myristol-7-eoyl-[acyl-carrier protein]  (baumannia)

207. 3-hydroxyacyl-[acyl-carrier-protein] dehydratase (n-C14:1)
   (R)-3-hydroxy-cis-myristol-7-eoyl-[acyl-carrier protein] => H2O + trans-3-cis-7-myristoleoyl-[acyl-carrier protein]  (baumannia)

208. enoyl-[acyl-carrier-protein] reductase (NADH) (n-C14:1)
   H+ + NADH + trans-3-cis-7-myristoleoyl-[acyl-carrier protein] => NAD+ + cis-tetradec-7-enoyl-[acyl-carrier protein] (n-C14:1)  (baumannia)

209. 3-oxoacyl-[acyl-carrier-protein] synthase (n-C16:1)
   H+ + Malonyl-[acyl-carrier protein] + cis-tetradec-7-enoyl-[acyl-carrier protein] (n-C14:1) => CO2 + acyl carrier protein + 3-oxo-cis-palm-9-eoyl-[acyl-carrier protein]  (baumannia)

210. 3-oxoacyl-[acyl-carrier-protein] reductase (n-C16:1)
   H+ + NADPH + 3-oxo-cis-palm-9-eoyl-[acyl-carrier protein] => NADP+ + (R)-3-hydroxy-cis-palm-9-eoyl-[acyl-carrier protein]  (baumannia)

211. 3-hydroxyacyl-[acyl-carrier-protein] dehydratase (n-C16:1)
   (R)-3-hydroxy-cis-palm-9-eoyl-[acyl-carrier protein] => H2O + trans-3-cis-9-palmitoleoyl-[acyl-carrier protein]  (baumannia)

212. enoyl-[acyl-carrier-protein] reductase (NADH) (n-C16:1)
   H+ + NADH + trans-3-cis-9-palmitoleoyl-[acyl-carrier protein] => NAD+ + cis-hexadec-9-enoyl-[acyl-carrier protein] (n-C16:1)  (baumannia)

213. 3-oxoacyl-[acyl-carrier-protein] synthase (n-C18:1)
   H+ + Malonyl-[acyl-carrier protein] + cis-hexadec-9-enoyl-[acyl-carrier protein] (n-C16:1) => CO2 + acyl carrier protein + 3-oxo-cis-vacc-11-enoyl-[acyl-carrier protein]  (baumannia)

214. 3-oxoacyl-[acyl-carrier-protein] reductase (n-C18:1)
   H+ + NADPH + 3-oxo-cis-vacc-11-enoyl-[acyl-carrier protein] => NADP+ + (R)-3-hydroxy-cis-vacc-11-enoyl-[acyl-carrier protein]  (baumannia)

215. 3-hydroxyacyl-[acyl-carrier-protein] dehydratase (n-C18:1)
   (R)-3-hydroxy-cis-vacc-11-enoyl-[acyl-carrier protein] => H2O + trans-3-cis-11-vacceoyl-[acyl-carrier protein]  (baumannia)

216. enoyl-[acyl-carrier-protein] reductase (NADH) (n-C18:1)
   H+ + NADH + trans-3-cis-11-vacceoyl-[acyl-carrier protein] => NAD+ + cis-octadec-11-enoyl-[acyl-carrier protein] (n-C18:1)  (baumannia)

217. glycerol-3-phosphate acyltransferase (C18:1)
   cis-octadec-11-enoyl-[acyl-carrier protein] (n-C18:1) + Glycerol 3-phosphate => acyl carrier protein + 1-octadec-11-enoyl-sn-glycerol 3-phosphate  (baumannia)

218. 1-octadec-7-enoyl-sn-glycerol 3-phosphate O-acyltransferase (n-C18:1)
   cis-octadec-11-enoyl-[acyl-carrier protein] (n-C18:1) + 1-octadec-11-enoyl-sn-glycerol 3-phosphate => acyl carrier protein + 1,2-dioctadec-11-enoyl-sn-glycerol 3-phosphate  (baumannia)

219. CDP-diacylglycerol synthetase (n-C18:1)
   H+ + CTP + 1,2-dioctadec-11-enoyl-sn-glycerol 3-phosphate => Diphosphate + CDP-1,2-dioctadec-11-enoylglycerol  (baumannia)

220. Phosphatidylglycerol synthase (n-C18:1)
   Glycerol 3-phosphate + CDP-1,2-dioctadec-11-enoylglycerol => H+ + CMP + Phosphatidylglycerophosphate (dioctadec-11-enoyl, n-C18:1)  (baumannia)

221. phosphatidylglycerol phosphate phosphatase (n-C18:1)
   H2O + Phosphatidylglycerophosphate (dioctadec-11-enoyl, n-C18:1) => Phosphate + Phosphatidylglycerol (dioctadec-11-enoyl, n-C18:1)  (baumannia)

222. cardiolipin synthase (periplasmic, n-C18:1)
   2 Phosphatidylglycerol (dioctadec-11-enoyl, n-C18:1) => Glycerol + Cardiolipin (tetraoctadec-11-enoyl, n-C18:1)  (baumannia)

223. Phosphatidylserine syntase (n-C18:1)
   L-Serine + CDP-1,2-dioctadec-11-enoylglycerol => H+ + CMP + phosphatidylserine (dioctadec-11-enoyl, n-C18:1)  (baumannia)

224. Phosphatidylserine decarboxylase (n-C18:1)
   H+ + phosphatidylserine (dioctadec-11-enoyl, n-C18:1) => CO2 + phosphatidylethanolamine (dioctadec-11-enoyl, n-C18:1)  (baumannia)

225. enoyl-[acyl-carrier-protein] reductase (NADPH) (n-C18:1)
   H+ + NADPH + trans-3-cis-11-vacceoyl-[acyl-carrier protein] => NADP+ + cis-octadec-11-enoyl-[acyl-carrier protein] (n-C18:1)  (baumannia)

226. glycerol-3-phosphate acyltransferase (C16:1)
   cis-hexadec-9-enoyl-[acyl-carrier protein] (n-C16:1) + Glycerol 3-phosphate => acyl carrier protein + 1-hexadec-9-enoyl-sn-glycerol 3-phosphate  (baumannia)

227. 1-hexadec-7-enoyl-sn-glycerol 3-phosphate O-acyltransferase (n-C16:1)
   cis-hexadec-9-enoyl-[acyl-carrier protein] (n-C16:1) + 1-hexadec-9-enoyl-sn-glycerol 3-phosphate => acyl carrier protein + 1,2-dihexadec-9-enoyl-sn-glycerol 3-phosphate  (baumannia)

228. CDP-diacylglycerol synthetase (n-C16:1)
   H+ + CTP + 1,2-dihexadec-9-enoyl-sn-glycerol 3-phosphate => Diphosphate + CDP-1,2-dihexadec-9-enoylglycerol  (baumannia)

229. Phosphatidylglycerol synthase (n-C16:1)
   Glycerol 3-phosphate + CDP-1,2-dihexadec-9-enoylglycerol => H+ + CMP + Phosphatidylglycerophosphate (dihexadec-9-enoyl, n-C16:1)  (baumannia)

230. phosphatidylglycerol phosphate phosphatase (n-C16:1)
   H2O + Phosphatidylglycerophosphate (dihexadec-9-enoyl, n-C16:1) => Phosphate + Phosphatidylglycerol (dihexadec-9-enoyl, n-C16:1)  (baumannia)

231. cardiolipin synthase (periplasmic, n-C16:1)
   2 Phosphatidylglycerol (dihexadec-9-enoyl, n-C16:1) => Glycerol + Cardiolipin (tetrahexadec-9-enoyl, n-C16:1)  (baumannia)

232. Phosphatidylserine syntase (n-C16:1)
   L-Serine + CDP-1,2-dihexadec-9-enoylglycerol => H+ + CMP + phosphatidylserine (dihexadec-9-enoyl, n-C16:1)  (baumannia)

233. Phosphatidylserine decarboxylase (n-C16:1)
   H+ + phosphatidylserine (dihexadec-9-enoyl, n-C16:1) => CO2 + phosphatidylethanolamine (dihexadec-9enoyl, n-C16:1)  (baumannia)

234. enoyl-[acyl-carrier-protein] reductase (NADPH) (n-C16:1)
   H+ + NADPH + trans-3-cis-9-palmitoleoyl-[acyl-carrier protein] => NADP+ + cis-hexadec-9-enoyl-[acyl-carrier protein] (n-C16:1)  (baumannia)

235. glycerol-3-phosphate acyltransferase (C14:1)
   cis-tetradec-7-enoyl-[acyl-carrier protein] (n-C14:1) + Glycerol 3-phosphate => acyl carrier protein + 1-tetradec-7-enoyl-sn-glycerol 3-phosphate  (baumannia)

236. 1-tetradec-7-enoyl-sn-glycerol 3-phosphate O-acyltransferase (n-C14:1)
   cis-tetradec-7-enoyl-[acyl-carrier protein] (n-C14:1) + 1-tetradec-7-enoyl-sn-glycerol 3-phosphate => acyl carrier protein + 1,2-ditetradec-7-enoyl-sn-glycerol 3-phosphate  (baumannia)

237. CDP-diacylglycerol synthetase (n-C14:1)
   H+ + CTP + 1,2-ditetradec-7-enoyl-sn-glycerol 3-phosphate => Diphosphate + CDP-1,2-ditetradec-7-enoylglycerol  (baumannia)

238. Phosphatidylglycerol synthase (n-C14:1)
   Glycerol 3-phosphate + CDP-1,2-ditetradec-7-enoylglycerol => H+ + CMP + Phosphatidylglycerophosphate (ditetradec-7-enoyl, n-C14:1)  (baumannia)

239. phosphatidylglycerol phosphate phosphatase (n-C14:1)
   H2O + Phosphatidylglycerophosphate (ditetradec-7-enoyl, n-C14:1) => Phosphate + Phosphatidylglycerol (ditetradec-7-enoyl, n-C14:1)  (baumannia)

240. cardiolipin synthase (periplasmic, n-C14:1)
   2 Phosphatidylglycerol (ditetradec-7-enoyl, n-C14:1) => Glycerol + Cardiolipin (tetratetradec-7-enoyl, n-C14:1)  (baumannia)

241. Phosphatidylserine syntase (n-C14:1)
   L-Serine + CDP-1,2-ditetradec-7-enoylglycerol => H+ + CMP + phosphatidylserine (ditetradec-7-enoyl, n-C14:1)  (baumannia)

242. Phosphatidylserine decarboxylase (n-C14:1)
   H+ + phosphatidylserine (ditetradec-7-enoyl, n-C14:1) => CO2 + phosphatidylethanolamine (ditetradec-7-enoyl, n-C14:1)  (baumannia)

243. enoyl-[acyl-carrier-protein] reductase (NADPH) (n-C14:1)
   H+ + NADPH + trans-3-cis-7-myristoleoyl-[acyl-carrier protein] => NADP+ + cis-tetradec-7-enoyl-[acyl-carrier protein] (n-C14:1)  (baumannia)

244. enoyl-[acyl-carrier-protein] reductase (NADPH) (n-C12:1)
   H+ + NADPH + trans-3-cis-5-dodecenoyl-[acyl-carrier protein] => NADP+ + cis-dodec-5-enoyl-[acyl-carrier protein] (n-C12:1)  (baumannia)

245. Lipoyl(octanoyl) transferase
   H+ + Octanoyl-ACP (n-C8:0ACP) => acyl carrier protein + octanoate (protein bound)  (baumannia)

246. enoyl-[acyl-carrier-protein] reductase (NADPH) (n-C8:0)
   H+ + NADPH + trans-Oct-2-enoyl-[acyl-carrier protein] => NADP+ + Octanoyl-ACP (n-C8:0ACP)  (baumannia)

247. enoyl-[acyl-carrier-protein] reductase (NADPH) (n-C6:0)
   H+ + NADPH + trans-Hex-2-enoyl-[acyl-carrier protein] => NADP+ + Hexanoyl-ACP (n-C6:0ACP)  (baumannia)

248. enoyl-[acyl-carrier-protein] reductase (NADPH) (n-C4:0)
   H+ + NADPH + But-2-enoyl-[acyl-carrier protein] => NADP+ + Butyryl-ACP (n-C4:0ACP)  (baumannia)

249. Malonyl-ACP decarboxylase
   H+ + Malonyl-[acyl-carrier protein] => CO2 + Acetyl-ACP  (baumannia)

250. 3-Oxo-pimeloyl-[ACP] methyl ester reductase
   H+ + NADPH + 3-Oxo-pimeloyl-[acyl-carrier protein] methyl ester => NADP+ + 3-Hydroxypimeloyl-[acyl-carrier protein] methyl ester  (baumannia)

251. 3-Oxo-pimeloyl-[ACP] methyl ester dehydratase
   3-Hydroxypimeloyl-[acyl-carrier protein] methyl ester => H2O + Enoylpimeloyl-[acyl-carrier protein] methyl ester  (baumannia)

252. Enoylpimeloyl-[ACP] methyl ester reductase
   H+ + NADPH + Enoylpimeloyl-[acyl-carrier protein] methyl ester => NADP+ + Pimeloyl-[acyl-carrier protein] methyl ester  (baumannia)

253. Pimeloyl-[ACP] methyl ester esterase
   H2O + Pimeloyl-[acyl-carrier protein] methyl ester => Methanol + Pimeloyl-[acyl-carrier protein]  (baumannia)

254. 2-octaprenyl-6-hydroxyphenol methylase
   S-Adenosyl-L-methionine + 2-Octaprenyl-6-hydroxyphenol => H+ + S-Adenosyl-L-homocysteine + 2-Octaprenyl-6-methoxyphenol  (baumannia)

255. 2-octaprenyl-6-methoxyphenol hydroxylase
   0.5 O2 + 2-Octaprenyl-6-methoxyphenol => 2-Octaprenyl-6-methoxy-1,4-benzoquinol  (baumannia)

256. 2-Octaprenyl-6-methoxy-benzoquinol methylase
   S-Adenosyl-L-methionine + 2-Octaprenyl-6-methoxy-1,4-benzoquinol => H+ + S-Adenosyl-L-homocysteine + 2-Octaprenyl-3-methyl-6-methoxy- 1,4-benzoquinol  (baumannia)

257. 2-Octaprenyl-3-methyl-6-methoxy-1,4-benzoquinol hydroxylase
   0.5 O2 + 2-Octaprenyl-3-methyl-6-methoxy- 1,4-benzoquinol => 2-Octaprenyl-3-methyl-5-hydroxy-6-methoxy-1,4-benzoquinol  (baumannia)

258. 3-Dimethylubiquinonol 3-methyltransferase
   S-Adenosyl-L-methionine + 2-Octaprenyl-3-methyl-5-hydroxy-6-methoxy-1,4-benzoquinol => H+ + S-Adenosyl-L-homocysteine + Ubiquinol-8  (baumannia)

259. tyrosine lyase
   NADPH + S-Adenosyl-L-methionine + L-Tyrosine => H+ + NADP+ + L-Methionine + 5-Deoxyadenosine + p-Cresol + dehydroglycine  (baumannia)

260. Sink to allow p-Cresol to leave system
   p-Cresol =>  (baumannia)

261. SUF Cysteine desulfuration
   L-Cysteine + SufSE sulfur acceptor complex => L-Alanine + SufSE with bound sulfur  (baumannia)

262. UDP-N-acetylmuramoyl-L-alanine synthetase
   ATP + L-Alanine + UDP-N-acetylmuramate => Phosphate + ADP + H+ + UDP-N-acetylmuramoyl-L-alanine  (baumannia)

263. UDP-N-acetylmuramoyl-L-alanyl-D-glutamate synthetase
   ATP + UDP-N-acetylmuramoyl-L-alanine + D-Glutamate => Phosphate + ADP + H+ + UDP-N-acetylmuramoyl-L-alanyl-D-glutamate  (baumannia)

264. UDP-N-acetylmuramoyl-L-alanyl-D-glutamyl-meso-2,6-diaminopimelate synthetase
   meso-2,6-Diaminoheptanedioate + ATP + UDP-N-acetylmuramoyl-L-alanyl-D-glutamate => Phosphate + ADP + H+ + UDP-N-acetylmuramoyl-L-alanyl-D-gamma-glutamyl-meso-2,6-diaminopimelate  (baumannia)

265. UDP-N-acetylmuramoyl-L-alanyl-D-glutamyl-meso-2,6-diaminopimeloyl-D-alanyl-D-alanine synthetase
   ATP + D-Alanyl-D-alanine + UDP-N-acetylmuramoyl-L-alanyl-D-gamma-glutamyl-meso-2,6-diaminopimelate => Phosphate + ADP + H+ + UDP-N-acetylmuramoyl-L-alanyl-D-glutamyl-meso-2,6-diaminopimeloyl-D-alanyl-D-alanine  (baumannia)

266. phospho-N-acetylmuramoyl-pentapeptide-transferase (meso-2,6-diaminopimelate)
   Undecaprenyl phosphate + UDP-N-acetylmuramoyl-L-alanyl-D-glutamyl-meso-2,6-diaminopimeloyl-D-alanyl-D-alanine => UMP + Undecaprenyl-diphospho-N-acetylmuramoyl-L-alanyl-D-glutamyl-meso-2,6-diaminopimeloyl-D-alanyl-D-alanine  (baumannia)

267. UDP-N-acetylglucosamine-N-acetylmuramyl-(pentapeptide)pyrophosphoryl-undecaprenol N-acetylglucosamine transferase
   UDP-N-acetyl-D-glucosamine + Undecaprenyl-diphospho-N-acetylmuramoyl-L-alanyl-D-glutamyl-meso-2,6-diaminopimeloyl-D-alanyl-D-alanine => H+ + UDP + Undecaprenyl-diphospho-N-acetylmuramoyl-(N-acetylglucosamine)-L-ala-D-glu-meso-2,6-diaminopimeloyl-D-ala-D-ala  (baumannia)

268. murein polymerizing transglycosylase
   2 Undecaprenyl-diphospho-N-acetylmuramoyl-(N-acetylglucosamine)-L-ala-D-glu-meso-2,6-diaminopimeloyl-D-ala-D-ala => 2 H+ + 2 Undecaprenyl diphosphate + two linked disacharide pentapeptide murein units (uncrosslinked, middle of chain)  (baumannia)

269. murein polymerizing transglycosylase 2 (three linked units)
   Undecaprenyl-diphospho-N-acetylmuramoyl-(N-acetylglucosamine)-L-ala-D-glu-meso-2,6-diaminopimeloyl-D-ala-D-ala + two linked disacharide pentapeptide murein units (uncrosslinked, middle of chain) => H+ + Undecaprenyl diphosphate + three linked disacharide pentapeptide murein units (uncrosslinked, middle of chain)  (baumannia)

270. murein crosslinking transpeptidase 1A:(A2pm=>D-ala) (periplasm)
   three linked disacharide pentapeptide murein units (uncrosslinked, middle of chain) => 2 D-Alanine + three disacharide linked murein units (pentapeptide crosslinked tetrapeptide (A2pm->D-ala) tetrapeptide corsslinked tetrapeptide (A2pm->D-ala)) (middle of chain)  (baumannia)

271. D-alanine-D-alanine ligase (reversible)
   ATP + 2 D-Alanine => Phosphate + ADP + H+ + D-Alanyl-D-alanine  (baumannia)

272. undecaprenyl-diphosphatase
   H2O + Undecaprenyl diphosphate => Phosphate + H+ + Undecaprenyl phosphate  (baumannia)

273. Sink to allow  Undecaprenyl diphosphate to leave system
   Undecaprenyl diphosphate =>  (baumannia)

274. murein crosslinking transpeptidase 1A:(A2pm=>D-ala) (periplasm)
   two linked disacharide pentapeptide murein units (uncrosslinked, middle of chain) => D-Alanine + two disacharide linked murein units, pentapeptide crosslinked tetrapeptide (A2pm->D-ala) (middle of chain)  (baumannia)

275. murein crosslinking transpeptidase 1B:(A2pm=>A2pm) (periplasm)
   two linked disacharide pentapeptide murein units (uncrosslinked, middle of chain) => D-Alanyl-D-alanine + two disacharide linked murein units, pentapeptide corsslinked tripeptide (A2pm->A2pm) (middle of chain)  (baumannia)

276. UMP kinase
   ATP + UMP <=> ADP + UDP  (baumannia)

277. 1-deoxy-D-xylulose reductoisomerase
   H+ + NADPH + 1-deoxy-D-xylulose 5-phosphate => NADP+ + 2-C-methyl-D-erythritol 4-phosphate  (baumannia)

278. 2-C-methyl-D-erythritol 4-phosphate cytidylyltransferase
   H+ + CTP + 2-C-methyl-D-erythritol 4-phosphate => Diphosphate + 4-(cytidine 5-diphospho)-2-C-methyl-D-erythritol  (baumannia)

279. 4-(cytidine 5'-diphospho)-2-C-methyl-D-erythritol kinase
   ATP + 4-(cytidine 5-diphospho)-2-C-methyl-D-erythritol => ADP + H+ + 2-phospho-4-(cytidine 5-diphospho)-2-C-methyl-D-erythritol  (baumannia)

280. 2-C-methyl-D-erythritol 2,4-cyclodiphosphate synthase
   2-phospho-4-(cytidine 5-diphospho)-2-C-methyl-D-erythritol => CMP + 2-C-methyl-D-erythritol 2,4-cyclodiphosphate  (baumannia)

281. 2C-methyl-D-erythritol 2,4 cyclodiphosphate dehydratase
   H+ + 2-C-methyl-D-erythritol 2,4-cyclodiphosphate + 2 Flavodoxin reduced => H2O + 2 flavodoxin semi oxidized + 1-hydroxy-2-methyl-2-(E)-butenyl 4-diphosphate  (baumannia)